6-methyl-3-hydroxy-heptanoyl-ACP (cpd11551) in ModelSEED biochemistry

formula C19H35N2O9PRS, charge -1, mass 499.0

Formed in:
- NADPH + H+ + 6-methyl-3-oxo-heptanoyl-ACP <=> NADP + 6-methyl-3-hydroxy-heptanoyl-ACP (rxn05414, EC 1.1.1.0)
Consumed in:
- 6-methyl-3-hydroxy-heptanoyl-ACP <=> H2O + 6-methyl-trans-hept-2-enoyl-ACP (rxn05415, EC 4.2.1.0)